Caption: A working model for the feedback regulatory loop involving PAP1/MYB75 and TAS4 in response to sugars in Arabidopsis. PAP1 expression is induced by Suc, Glc or other stimulus. PAP1 may regulate TAS4 expression presumably by binding to the PAP1 cis-regulatory elements in TAS4 promoter and transactivate its transcription. Alternatively, TAS4 expression may directly respond to sugar stimulus through a signaling pathway involving PAP1. Increased TAS4 transcript abundance generates more TAS4-siR81(−) through the ta-siRNA pathway, which then down-regulates PAP1, PAP2 and MYB113 expression levels. miR828 controls MYB113 expression by guiding MYB113 transcripts into RISC. At the same time, miR828 also promotes TAS4 cleavage and routes its cleaved product into ta-siRNA pathways for TAS4-siR81(−) biogenesis, which reinforces the feedback loop involving PAP1 and TAS4, as well as the regulatory network on PAP2 and MYB113 by TAS4. It is not clear whether PAP1 regulates MIR828 transcription, or whether miR828 can down-regulate the expression level of MYB82, a putative miR828 target
Paper: An autoregulatory feedback loop involving PAP1 and TAS4 in response to sugars in Arabidopsis. Qing-Jun Luo, et al. Plant Mol Biol. ;80(1):117-129. PMC3272322, F9
Pathway figure: A working model for the feedback regulatory loop involving PAP1/MYB75 and TAS4 in response to sugars in Arabidopsis
